Reaction catalysed:
- (2E,6E)-farnesyl diphosphate = gamma-humulene + diphosphate
Rhea reactions: (2E,6E)-farnesyl diphosphate = gamma-humulene + diphosphate (RHEA:25456); (2E,6E)-farnesyl diphosphate = sibirene + diphosphate (RHEA:25460); (2E,6E)-farnesyl diphosphate = longifolene + diphosphate (RHEA:25464); (2E,6E)-farnesyl diphosphate = beta-himachalene + diphosphate (RHEA:25468); (2E,6E)-farnesyl diphosphate = gamma-himachalene + diphosphate (RHEA:25472); (2E,6E)-farnesyl diphosphate = alpha-himachalene + diphosphate (RHEA:25476)
Cofactors recorded on its proteins: Mg(2+) (1), K(+) (1)
Pathways recorded on its proteins:
- Terpene metabolism; oleoresin biosynthesis (1)

Swiss-Prot proteins (1 in 1 organisms):
- Abies grandis (Grand fir) (Pinus grandis): ag5 (O64405)

This is EC 4.2.3.56, gamma-humulene synthase.
Class: Lyases (EC 4.-.-.-) > Carbon-oxygen lyases (EC 4.2.-.-) > Acting on phosphates (EC 4.2.3.-)
Comments:
- Formerly EC 4.2.3.n3.
